CTM1 (SGD:S000001151)
Organism: Saccharomyces cerevisiae S288C
Type: Gene Ontology causal activity model

Annotated activities:
- CTM1 has [cytochrome c]-lysine N-methyltransferase activity [PMID 10791961]
- CTM1 has no recorded biological process [GO_REF:0000015]
Other statements:
- CTM1 (located in cytosol) [PMID 10791961]
- [cytochrome c]-lysine N-methyltransferase activity